L-histidyl/L-threonyl-[pyruvate, phosphate dikinase] (cpd42047) in ModelSEED biochemistry

Formed in:
- Pyruvate + N(tele)-phospho-L-histidyl/L-threonyl-[pyruvate, phosphate dikinase] <=> Phosphoenolpyruvate + L-histidyl/L-threonyl-[pyruvate, phosphate dikinase] (rxn51774)
Consumed in:
- ATP + Phosphate + L-histidyl/L-threonyl-[pyruvate, phosphate dikinase] <=> PPi + AMP + H+ + N(tele)-phospho-L-histidyl/L-threonyl-[pyruvate, phosphate dikinase] (rxn51773)